Smallbone2013 - Yeast metabolic model with linlog rate law (BioModels BIOMD0000000471): Glutathione metabolism
Organism: Saccharomyces cerevisiae S288C
3 reactions.
The model assigns no subsystems; reactions are grouped by the KEGG pathway of their KEGG reaction, so a group may be only a fragment of its pathway.

reaction | equation | compartment | EC | gene rule | PMID
glutathione oxidoreductase | glutathione disulfide + NADPH <-> 2 glutathione + NADP(+) | cell | - | - | -
glutathione peridoxase | 2 glutathione + hydrogen peroxide <-> glutathione disulfide | cell | - | - | -
isocitrate dehydrogenase (NADP+), peroxisomal | isocitrate + NADP(+) <-> 2-oxoglutarate + CO2 + NADPH | cell | - | - | -